MNXR148729: UDP-alpha-D-galactose:D-galactosyl-(1->4)-beta-D-glucosyl-R 3-beta-galactosyltransferase

Reaction: UDP (MNXM1102128) + a beta-D-galactosyl-(1->3)-beta-D-galactosyl-(1->4)-beta-D-glucosaminyl derivative (MNXM736401) = UDP-alpha-D-galactose (MNXM1104754) + a beta-D-galactosyl-(1->4)-beta-D-glucosyl derivative (MNXM730997)
Not balanced or not checked.
EC numbers: 2.4.1.179 (lactosylceramide beta-1,3-galactosyltransferase)

The same reaction in each source database:
- KEGG R04431 (UDP-alpha-D-galactose:D-galactosyl-(1->4)-beta-D-glucosyl-R 3-beta-galactosyltransferase): UDP-alpha-D-galactose + D-Galactosyl-(1->4)-beta-D-glucosyl-R <=> UDP + D-Galactosyl-(1->3)-beta-D-galactosyl-(1->4)-beta-D-glucosyl-R
- MetaCyc 2.4.1.179-RXN: UDP-alpha-D-galactose + a type 6 histo-blood group antigen precursor disaccharide => H+ + beta-D-galactosyl-1,3-beta-D-galactosyl-1,4-beta-D-glucosyl-R + UDP
- Rhea 18413: a beta-D-galactosyl-(1->4)-beta-D-glucosyl derivative + UDP-alpha-D-galactose = a beta-D-galactosyl-(1->3)-beta-D-galactosyl-(1->4)-beta-D-glucosaminyl derivative + UDP + H(+)
- ModelSEED rxn06690 (UDPgalactose:D-galactosyl-1,4-beta-D-glucosyl-R beta-1,3-galactosyltransferase; R04431; UDP-alpha-D-galactose:D-galactosyl-(1->4)-beta-D-glucosyl-R 3-beta-galactosyltransferase; UDP-galactose:D-galactosyl-(1->4)-beta-D-glucosyl-R 3-beta-galactosyltransferase; UDP-galactose:D-galactosyl-1,4-beta-D-glucosyl-R beta-1,3-galactosyltransferase; UDPgalactose:D-galactosyl-1,4-beta-D-glucosyl-R; beta-1,3-galactosyltransferase; lactosylceramide beta-1,3-galactosyltransferase; uridine diphosphogalactose-lactosylceramide beta1->3-galactosyltransferase): UDP-galactose + D-Galactosyl-1,4-beta-D-glucosyl-R = UDP + D-Galactosyl-1,3-beta-D-galactosyl-1,4-beta-D-glucosyl-R
- ModelSEED rxn42341: D-Galactosyl-1,4-beta-D-glucosyl-R + UDP-D-galactopyranose = UDP + D-Galactosyl-1,3-beta-D-galactosyl-1,4-beta-D-glucosyl-R
